Automatic matches of the figure's words to Homo sapiens gene names (unchecked): CTNNB1, LRP6, LRP5, ROR2, RAC1, RHOA, ROCK2

Caption: The canonical Wnt/β-catenin and non-canonical Wnt signaling pathways. In the Wnt/β-catenin pathway, Wnt ligands form a ternary complex with Fzd and LRP5/6, which disrupts the Axin, CK1, GSK3β, and β-catenin complex via the activation of Dvl. Subsequently, cytoplasmic β-catenin stability increases which results in the formation of the β-catenin/TCF transcriptional complex and the ensuing expression of respective target genes. The Wnt/Ca2+ pathway is activated via the interaction of Wnt with Fzd and the Ror2 receptors. This interaction recruits Dvl to the plasma membrane where it interacts with Fzd and G-proteins to increase intracellular Ca2+ levels, which activate CamkII, PKC, and NFAK. Activation of these three kinases results in the inhibition of Wnt/β-catenin signaling, the induction of tissue separation, and the regulation of ventral fate, respectively. In the Wnt/PCP pathway, Wnt interacts with Fzd and Ror2 and activates Dvl. Dvl in turn activates Rac1/RhoA, which activate JNK and ROCK2, respectively. JNK and ROCK2 are involved in cytoskeletal remodeling.
Paper: Frizzled7 as an emerging target for cancer therapy. Taj D. King, et al. Cell Signal. ;24(4):846-851. PMC3268941, Fig. 1
Pathway figure: Canonical Wnt/Beta-catenin and non-canonical Wnt signaling pathways
